EC 4.2.1.33: 3-isopropylmalate dehydratase (BRENDA) (part 2 of 2)
Reaction: (2R,3S)-3-isopropylmalate = (2S)-2-isopropylmalate

Protein in Pyrococcus horikoshii: leuD (O59393) [Yasutake 2004]
Natural substrates and products in Pyrococcus horikoshii: (2R,3S)-3-isopropylmalate -> (2S)-2-isopropylmalate (the isopropylmalate isomerase small subunit of the hyperthermophilic archaea Pyrococcus horikoshii (PhIPMI-s) functions as isopropylmalate isomerase in the leucine biosynthesis pathway, and as homoaconitase (HACN) in the lysine biosynthesis pathway via alpha-aminoadipic acid) [Yasutake 2004]
Crystal structure in Pyrococcus horikoshii: crystal structure isopropylmalate isomerase small subunit. Four molecules create an interlocked assembly with intermolecular disulfide linkages having a skewed 222 point-group symmetry. The structure reveals the formation of intermolecular disulfide linkages, and it provides insight into the dual substrate specificity of the enzyme [Yasutake 2004]

Protein in Corynebacterium glutamicum: studied in [Hayashi 2006]
Variants in Corynebacterium glutamicum: G456D (mutation in the 3-isopropylmalate dehydratase large subunit gene (leuC). Introduction of the leuC mutation into a defined L-lysine producer, AHD-2 (hom59 and lysC311), by allelic replacement leads to the phenotype of a partial requirement for L-leucine and approximately 14% increased L-lysine production) [Hayashi 2006]

Protein in Corynebacterium glutamicum B-6: studied in [Hayashi 2006]

Protein in Methanocaldococcus jannaschii DSM 2661: leuC (P81291) (large subunit of 3-isopropylmalate dehydratase) [Lee 2014]

References:
[Hayashi 2006] Hayashi, M.; Mizoguchi, H.; Ohnishi, J.; Mitsuhashi, S.; Yonetani, Y.; Hashimoto, S.; Ikeda, M. A leuC mutation leading to increased L-lysine production and rel-independent global expression changes in Corynebacterium glutamicum (2006), Appl. Microbiol. Biotechnol., 72, 783-789.
[Yasutake 2004] Yasutake, Y.; Yao, M.; Sakai, N.; Kirita, T.; Tanaka, I. Crystal structure of the Pyrococcus horikoshii isopropylmalate isomerase small subunit provides insight into the dual substrate specificity of the enzyme (2004), J. Mol. Biol., 344, 325-333.
[Lee 2014] Lee, E.H.; Lee, K.; Hwang, K.Y. Structural characterization and comparison of the large subunits of IPM isomerase and homoaconitase from Methanococcus jannaschii (2014), Acta Crystallogr. Sect. D, 70, 922-931.